Organism: Escherichia coli O157:H7

Member: Lipopolysaccharide core heptose(II)-phosphate phosphatase, gene ais (Z3510), UniProt Q8XDZ8, EC 3.1.3.-
  Location: Periplasm
  Function: Catalyzes the dephosphorylation of heptose(II) of the outer membrane lipopolysaccharide core.
  Evidence for the pathway: by sequence model

Pathway: lipopolysaccharide metabolism (bacterial outer membrane biogenesis) in Escherichia coli O157:H7.
